hexadecan-1-ol + hexadecanoyl-CoA = hexadecyl hexadecanoate + CoA
Rhea reaction RHEA:38167

Left side:
- hexadecan-1-ol: CHEBI:16125; formula C16H34O, charge 0; SMILES CCCCCCCCCCCCCCCCO
- hexadecanoyl-CoA [palmitoyl-CoA(4−)]: CHEBI:57379; formula C37H62N7O17P3S, charge -4; SMILES CCCCCCCCCCCCCCCC(=O)SCCNC(=O)CCNC(=O)[C@H](O)C(C)(C)COP(=O)([O-])OP(=O)([O-])OC[C@H]1O[C@@H](n2cnc3c(N)ncnc32)[C@H](O)[C@@H]1OP(=O)([O-])[O-]
Right side:
- hexadecyl hexadecanoate [palmityl palmitate]: CHEBI:75584; formula C32H64O2, charge 0; SMILES CCCCCCCCCCCCCCCCOC(=O)CCCCCCCCCCCCCCC
- CoA [coenzyme A(4−)]: CHEBI:57287; formula C21H32N7O16P3S, charge -4; SMILES CC(C)(COP(=O)([O-])OP(=O)([O-])OC[C@H]1O[C@@H](n2cnc3c(N)ncnc32)[C@H](O)[C@@H]1OP(=O)([O-])[O-])[C@@H](O)C(=O)NCCC(=O)NCCS
Reaction SMILES (left to right): CCCCCCCCCCCCCCCCO.CCCCCCCCCCCCCCCC(=O)SCCNC(=O)CCNC(=O)[C@H](O)C(C)(C)COP(=O)([O-])OP(=O)([O-])OC[C@H]1O[C@@H](N2C=NC3=C2N=CN=C3N)[C@H](O)[C@@H]1OP(=O)([O-])[O-]>>CCCCCCCCCCCCCCCCOC(=O)CCCCCCCCCCCCCCC.CC(C)(COP(=O)([O-])OP(=O)([O-])OC[C@H]1O[C@@H](N2C=NC3=C2N=CN=C3N)[C@H](O)[C@@H]1OP(=O)([O-])[O-])[C@@H](O)C(=O)NCCC(=O)NCCS
Status: approved, chemically balanced.
Gene Ontology function: GO:0047196 long-chain-alcohol O-fatty-acyltransferase activity
Cross-references: Reactome R-HSA-8848582.4
Specific form of: a long chain fatty alcohol + a fatty acyl-CoA = a long-chain alcohol wax ester + CoA (RHEA:38443)

Enzymes curated in Swiss-Prot (15 proteins, 8 organisms):
- Acinetobacter baylyi (strain ATCC 33305 / BD413 / ADP1): atfA, O-acyltransferase WSD (Q8GGG1; experimental; PMID:15687201)
- Homo sapiens (Human): DGAT1, Diacylglycerol O-acyltransferase 1 (O75907; physiological direction left-to-right; by similarity); AWAT1, Acyl-CoA wax alcohol acyltransferase 1 (Q58HT5; physiological direction left-to-right; experimental; PMID:15671038); AWAT2, Acyl-CoA wax alcohol acyltransferase 2 (Q6E213; physiological direction left-to-right; experimental; PMID:15671038, PMID:16106050)
- Mus musculus (Mouse): Awat1, Acyl-CoA wax alcohol acyltransferase 1 (A2ADU9; physiological direction left-to-right; by similarity); Awat2, Acyl-CoA wax alcohol acyltransferase 2 (Q6E1M8; physiological direction left-to-right; by similarity); Dgat1, Diacylglycerol O-acyltransferase 1 (Q9Z2A7; physiological direction left-to-right; experimental; PMID:15834126, PMID:16106050)
- Mycobacterium tuberculosis (strain ATCC 25618 / H37Rv): papA5, Phthiocerol/phthiodiolone dimycocerosyl transferase (P9WIN5; physiological direction left-to-right; experimental; PMID:15070765); Rv3740c, Putative diacyglycerol O-acyltransferase Rv3740c (P9WKA5; physiological direction left-to-right; experimental; PMID:15262939); Rv3480c, Putative diacyglycerol O-acyltransferase Rv3480c (P9WKA7; physiological direction left-to-right; experimental; PMID:15262939); tgs2, Probable diacyglycerol O-acyltransferase tgs2 (P9WKC7; physiological direction left-to-right; experimental; PMID:15262939)
- Bos taurus (Bovine): DGAT1, Diacylglycerol O-acyltransferase 1 (Q8MK44; physiological direction left-to-right; by similarity)
- Chlorocebus aethiops (Green monkey) (Cercopithecus aethiops): DGAT1, Diacylglycerol O-acyltransferase 1 (Q9GMF1; physiological direction left-to-right; by similarity)
- Dictyostelium discoideum (Social amoeba): dgat1, Diacylglycerol O-acyltransferase 1 (Q55BH9; physiological direction left-to-right; by similarity)
- Rattus norvegicus (Rat): Dgat1, Diacylglycerol O-acyltransferase 1 (Q9ERM3; physiological direction left-to-right; by similarity)

Literature: PMID:15262939, PMID:15834126, PMID:16106050, PMID:15671038
